Protein: FOXO3 (forkhead box O3)
Species: Homo sapiens
Database: PhosphoSitePlus regulatory sites
Protein type: Autophagy; DNA-binding; Oncoprotein; Transcription factor
UniProt: O43524

Modified sites with a known effect (26):
- S7 phosphorylation: _MAEAPAsPAPLSPL | function: activity, induced; intracellular localization; phosphorylation | process: cell cycle regulation | PMID 22128155; 26376801
- S12 phosphorylation: PASPAPLsPLEVELD | process: transcription, induced | note: activate mitochondrial transcription in surviving cells, while the FoxO3A-S12A/S30A mutant contributed to apoptosis induction in metabolically stressed cancer cells. | PMID 29445193
- S30 phosphorylation: EPQSRPRsCTWPLQR | process: transcription, induced | note: activate mitochondrial transcription in surviving cells, while the FoxO3A-S12A/S30A mutant contributed to apoptosis induction in metabolically stressed cancer cells. | PMID 29445193
- T32 phosphorylation: QSRPRSCtWPLQRPE | function: activity, induced; molecular association, regulation; intracellular localization; activity, inhibited | process: carcinogenesis, induced; transcription, inhibited; signaling pathway regulation; transcription, altered | protein binding: 14-3-3 beta (induced) | other binding: DNA (induced) | PMID 18593906; 20110348; 21750219; 26376801; 27451907; 38084839; 38135881
- T179 phosphorylation: SSPDKRLtLSQIYEW | domain Forkhead | function: phosphorylation | process: transcription, induced | note: induces phosphorylation of other sites | PMID 17711846
- S209 phosphorylation: SSAGWKNsIRHNLSL | domain Forkhead | function: molecular association, regulation; intracellular localization | protein binding: 14-3-3 beta (disrupted) | PMID 16751106
- K242 acetylation: IINPDGGkSGKAPRR | domain Forkhead | function: activity, induced; protein stabilization; molecular association, regulation; ubiquitination; intracellular localization; phosphorylation | process: apoptosis, induced; transcription, induced | protein binding: JNK1 (induced); SKP2 (disrupted) | PMID 21841822; 26376801; 27669435
- K245 acetylation: PDGGKSGkAPRRRAV | domain Forkhead | function: activity, induced; intracellular localization; phosphorylation | note: K245 and K242 acetylation is associated with JNK activation, nuclear localization, and S7 phosphorylation | PMID 26376801
- S253 phosphorylation: APRRRAVsMDNSNKY | function: activity, induced; molecular association, regulation; intracellular localization; activity, inhibited; phosphorylation | process: cell cycle regulation; carcinogenesis, induced; apoptosis, altered; carcinogenesis, inhibited; cell motility, induced; transcription, altered; autophagy, induced; cell growth, induced; apoptosis, inhibited; autophagy, inhibited; transcription, inhibited | protein binding: 14-3-3 beta (induced); 14-3-3 zeta (induced); 14-3-3 epsilon (induced) | PMID 10102273; 11154281; 17079231; 18593906; 18794113; 20110348; 21777391; 21980390; 25745998; 26376801; 32005974; 34421352; 34475505; 35077510; 35874228
- K259 acetylation: VSMDNSNkYTKSRGR | function: protein stabilization; molecular association, regulation; ubiquitination | process: apoptosis, induced; transcription, induced | protein binding: JNK1 (induced); SKP2 (disrupted) | PMID 21841822; 27669435
- K271 acetylation: RGRAAKKkAALQTAP | function: intracellular localization | process: apoptosis, induced | note: inhibits nuclear localization | PMID 25981116
- K290 acetylation: DSPSQLSkWPGSPTS | function: protein stabilization; molecular association, regulation; ubiquitination; intracellular localization | process: apoptosis, induced; transcription, induced | protein binding: JNK1 (induced); SKP2 (disrupted) | PMID 21841822; 25981116; 27669435
- S294 phosphorylation: QLSKWPGsPTSRSSD | function: protein degradation; molecular association, regulation; activity, inhibited | process: cell growth, altered | protein binding: MDM2 (induced) | note: promotes tumorigenicity | PMID 18204439
- S315 phosphorylation: DFRSRTNsNASTVSG | function: intracellular localization; activity, inhibited | process: cell cycle regulation; apoptosis, inhibited; transcription, inhibited | PMID 11154281; 26376801
- S318 phosphorylation: SRTNSNAsTVSGRLS | function: activity, induced; intracellular localization | process: cell cycle regulation; transcription, inhibited | protein binding: SMAD4 (induced); SMAD3 (induced) | PMID 21532621; 33828192; 35077510
- S321 phosphorylation: NSNASTVsGRLSPIM | process: cell cycle regulation; transcription, inhibited | protein binding: SMAD4 (induced); SMAD3 (induced) | note: Regulate cellular senescence in HaCaT cells | PMID 21532621; 33828192
- S344 phosphorylation: QDDDAPLsPMLYSSS | function: protein degradation; molecular association, regulation; activity, inhibited | process: cell growth, altered | protein binding: MDM2 (induced) | note: promotes tumorigenicity | PMID 18204439
- S399 phosphorylation: DNITLPPsQPSPTGG | function: phosphorylation | process: transcription, induced | note: induces phosphorylation of other sites | PMID 17711846
- S413 phosphorylation: GLMQRSSsFPYTTKG | function: activity, induced; phosphorylation | process: transcription, induced; signaling pathway regulation | note: induces phosphorylation of other sites; in glucose starvation | PMID 17711846; 31679687
- S425 phosphorylation: TKGSGLGsPTSSFNS | function: protein degradation; molecular association, regulation; activity, inhibited | process: cell growth, altered | protein binding: MDM2 (induced) | note: promotes tumorigenicity | PMID 18204439
- S555 phosphorylation: RALSNSVsNMGLSES | function: phosphorylation | process: transcription, induced | note: induces phosphorylation of other sites | PMID 17711846
- K569 acetylation: SSSLGSAkHQQQSPV | function: protein stabilization; molecular association, regulation; ubiquitination | process: apoptosis, induced; transcription, induced | protein binding: JNK1 (induced); SKP2 (disrupted) | PMID 21841822; 27669435
- S574 phosphorylation: SAKHQQQsPVSQSMQ | function: intracellular localization | process: apoptosis, induced; transcription, induced; transcription, inhibited | PMID 23857333; 26470730; 27669435
- S588 phosphorylation: QTLSDSLsGSSLYST | function: phosphorylation | process: transcription, induced | note: induces phosphorylation of other sites | PMID 17711846
- S626 phosphorylation: SLECDMEsIIRSELM | domain FOXO-TAD | function: molecular association, regulation; phosphorylation | process: transcription, induced | protein binding: CBP (induced) | PMID 17711846; 22474372
- S644 phosphorylation: GLDFNFDsLISTQNV | domain FOXO-TAD | function: protein degradation; intracellular localization; activity, inhibited | process: cell cycle regulation; apoptosis, inhibited; transcription, inhibited | note: nuclear to cytoplasm transport, repressed FOXO3A-induced p27 promoter activity | PMID 15084260; 23691078
